alanylclavam, 2-hydroxymethylclavam, 2-formyloxymethylclavam, clavam-2-carboxylate and 1 more biosynthetic gene cluster from Streptomyces clavuligerus ATCC 27064 (MIBiG BGC0000841)

Organism: Streptomyces clavuligerus ATCC 27064 (NCBI taxon 1901)
Biosynthetic class: other, non-nrp beta-lactam
Locus: CM000914.1, positions 1152119-1163141. Evidence linking the locus to the compound: Knock-out studies; Heterologous expression; Gene expression correlated with compound production
Annotation: completeness complete, quality questionable.

Compounds
alanylclavam: C8H12N2O4, 200.0797 Da; SMILES C1[C@H]2N(C1=O)C[C@@H](O2)C[C@@H](C(=O)O)N; bioactivity: antibacterial, antifungal; database ids pubchem:194618
2-hydroxymethylclavam: C6H9NO3, 143.0582 Da; SMILES C1[C@H]2N(C1=O)C[C@@H](O2)CO; bioactivity: antibacterial, antifungal; database ids pubchem:3050259
2-formyloxymethylclavam: C7H9NO4, 171.0532 Da; SMILES C1[C@H]2N(C1=O)C[C@@H](O2)COC=O; bioactivity: antibacterial, antifungal; database ids pubchem:46173888
clavam-2-carboxylate: C6H7NO4, 157.0375 Da; SMILES C1[C@H]2N(C1=O)C[C@@H](O2)C(=O)O; bioactivity: antibacterial, antifungal; database ids pubchem:15573391
clavulanic acid: C8H9NO5, 199.0481 Da; SMILES OC\C=C1\O[C@@H]2CC(=O)N2[C@H]1C(O)=O; bioactivity: antibacterial, antifungal, inhibitor; database ids npatlas:NPA019639, pubchem:5280980

Genes, in cluster order
ceaS1 (SCLAV_p1074, EFG04560.1; 547 aa, + strand): Carboxyethyl arginine synthase isoenzyme 1. role: precursor biosynthesis (shown by knock-out); domains TPP_enzyme_N, TPP_enzyme_C; EC 2.5.1.66
bls1 (SCLAV_p1075, EFG04561.1; 527 aa, + strand): Beta-lactam synthetase isoenzyme 1. role: precursor biosynthesis (shown by knock-out); domains GATase_7, BLS, Asn_synthase
pah1 (SCLAV_p1076, EFG04562.1; 457 aa, + strand): Proclavaminate amidinohydrolase. role: precursor biosynthesis (shown by knock-out)
oat1 (SCLAV_p1077, EFG04563.1; 452 aa, - strand): Probable glutamate N-acetyltransferase 1. role: precursor biosynthesis (shown by knock-out); EC 2.3.1.35
cvm6P (SCLAV_p1078, EFG04564.1; 507 aa, - strand): Putative pyridoxal phosphate-dependent aminotransferase. role: scaffold biosynthesis (shown by knock-out); domain order Aminotran_3
cvm7P (SCLAV_p1079, EFG04565.1; 915 aa, - strand): Putative transcriptional regulator. role: scaffold biosynthesis (shown by knock-out)

Operon: ceaS1, cvm7P, bls1, cvm6P, oat1, pah1

References: PMID 10681345, PMID 15342599, PMID 17317567, PMID 23104404, PMID 14982786, PMID 22751548, PMID 14742203, PMID 18931110